The Claudin Tight Junction (Claudin1) Family (TC 1.H.1)

Transporter Classification Database family. Class 1: Channels/Pores; subclass 1.H: Paracellular Channels. Superfamily: Tetraspan Junctional Complex Protein or MARVEL (4JC) Superfamily.

Epithelia form boundaries of biological compartments, creating specialized absorptive and secretive surfaces such as the kidney tubules, the intestinal tract, and the mammary gland. The ability of epithelial cells to regulate absorption and secretion of essential ions such as sodium, chloride, calcium, and magnesium is critical for the maintenance of electrolyte balance (Van Itallie and Anderson, 2006). Ion transport across an epithelial layer can be either transcellular or paracellular (Shen et al., 2011). The transcellular pathway involves the movement of ions across the cytoplasm via plasma membrane channels, carriers, and exchangers (Muto et al., 2011). The paracellular pathway involves the movement of ions through the intercellular spaces between epithelial cells. The transmembrane proteins of tight junctions include claudins, junctional adhesion molecules (JAMs), occludin and tricellulin. Chiba et al. (2008) have provided an overview of these proteins, highlighting their roles and regulation, as well as their functional significance in human diseases. Sequence analysis of claudins has led to differentiation into two groups, designated as classic claudins (1-10, 14, 15, 17, 19) and non-classic claudins (11-13, 16, 18, 20-24), according to their degree of sequence similarity (Krause et al., 2008). Claudins have been reviewed from structural/functional standpoints (Krause et al. 2015). All of the identified tight junction transmembrane proteins can be multiply phosphorylated, but only in a few cases are the consequences of phosphorylation at specific sites well characterized (Van Itallie and Anderson 2017). Passive solute transport across primary alveolar epithelial cell monolayers can be mediated by intercellular tight junctions (Kim et al. 2021). Claudins are not expressed exclusively by epithelial cells, but also by certain types of cells of mesodermal origin (Čužić et al. 2021). Multiscale modelling of claudin-based assemblies has been reported (Berselli et al. 2022). SLC7A11 plays a role in arsenite-induced oncogenic phenotypes of human bronchial epithelial cells (Fang et al. 2025).

The architecture of tight junctions can be conceptualized into compartments with the transmembrane barrier proteins (claudins, occludin, JAM-A, etc.), linked to peripheral scaffolding proteins (such as ZO-1, afadin, MAGI1, etc.) which are in turned linked to actin and microtubules through numerous linkers (cingulin, myosins, protein 4.1, etc.) (Van Itallie and Anderson 2014). Within this complex network are associated many signaling proteins that affect the barrier and broader cell functions. The PDZ domain is a commonly used motif to specifically link individual junction protein pairs. Van Itallie and Anderson 2014 reviewed some of the key proteins defining the tight junction as well as their detailed architecture and subcompartments. Claudins 1 and 3 can form homo- and heterophilic cis and trans interactions, and at least two different cis-interaction interfaces within claudin-3 homopolymers as well as within claudin-1/claudin-3 heteropolymers have been documented (Milatz et al. 2015). The disruption of the barrier between the endolymph and perilymph in the auditory system, caused by tight junction abnormalities, can affect the microenvironment of hair cells, and this can be the reason for one type of hearing loss. This topic has been reviewed (see below; Gao et al. 2023).

Two TJ protein families can be distinguished, claudins, comprising 27 members in mammals, and TJ-associated MARVEL proteins (TAMP), comprising occludin, tricellulin, and MarvelD3 (Krug et al. 2014). They are linked to a multitude of TJ-associated regulatory and scaffolding proteins. The major TJ proteins are classified according to the physiological role they play in enabling or preventing paracellular transport. Many TJ proteins have sealing functions (claudins 1, 3, 5, 11, 14, 19, and tricellulin). In contrast, a significant number of claudins form channels across TJs which feature selectivity for cations (claudins 2, 10b, and 15), anions (claudin-10a and -17), or are permeable to water (claudin-2). For several TJ proteins, function is yet unclear as their effects on epithelial barriers are inconsistent (claudins 4, 7, 8, 16, and occludin). TJs undergo physiological and pathophysiological regulation by altering protein composition or abundance. Major pathophysiological conditions which involve changes in TJ protein composition are (1) effects of pathogens binding to TJ proteins, (2) altered TJ protein composition during inflammation and infection, and (3) altered TJ protein expression in cancers (Krug et al. 2014). CLDNs6 and 9 are almost identical, differing only with respect to three extracellular residues, but a monoclonal antibody speicific for CLDN6, which is upregulated in cancers, has been isolated (Screnci et al. 2022).

The gatekeeper of the paracellular pathway is the tight junction, which is located at apical cell-cell interactions of adjacent epithelial cells. Three known inherited disorders, familial hypomagnesemia (Simon et al., 1999), hypertension (Wilson et al., 2001), and autosomal recessive deafness (Wilcox et al. 2001) have been linked to proteins that localize at the tight junction. Transmembrane proteins of tight junctions include claudins, junctional adhesion molecules (JAMS), occludin and tricellulin. The cytoplasmic scaffolding proteins include Z0-1, -2 and -3 (Hartsock and Nelson, 2008).Their study has led to insights into the molecular nature of tight junctions (Chiba et al., 2008). Neurological diseases (Bednarczyk and Lukasiuk, 2011) and renal diseases (Li et al., 2011) have been reviewed. High concentrations (>200 μM) of Zn2+ can affect TJ integrity in a polarized manner. Thus, the basolateral addition of Zn2+ leads to reversible TJ opening with pore paths of r ∼ 2 nm or more, depending on the Zn2+ concentration. Zn2+-induced paracelluar channels favour efflux especially for macromolecules (Xiao et al. 2018). Even bacterial outer membrane vesicles have been shown to pass through 'leaky' junctions (Jones et al. 2020).

Tight junctions of epithelial cells exclude macromolecules but allows permeation of ions. It has not been clear whether this ion-conducting property is mediated by aqueous pores or by ion channels. To investigate the permeability properties of the tight junction, Tang & Goodenough (2003) developed paracellular ion flux assays for four major extracellular ions, Na+, Cl-, Ca2+, and Mg2+. Tight junctions share biophysical properties with conventional ion channels, including size and charge selectivity, dependency of permeability on ion concentration, competition between permeant molecules, anomalous mole-fraction effects, and sensitivity to pH. Their results support the hypothesis that discrete ion channels are present at the tight junction. Unlike conventional ion channels, which mediate ion transport across lipid bilayers, the tight junction channels must orient parallel to the plane of the plasma membranes to support paracellular ion movements. This new class of paracellular-tight junction channels facilitates the transport of ions between separate extracellular compartments (Balkovetz, 2009). Claudin-2 forms highly cation-selective paracellular pores (Yu, 2009). The basis of this charge selectivity is likely to be the presence of a negatively charged binding site within the lumen of the pore. Paracellin-1 may be a Mg2+ transporter (Brandao et al. 2012).

Heterotypic (head-to-head) binding between different claudin isoforms plays a role in regulating paracellular permeability. Claudin-3 and claudin-4 do not heterotypically interact despite having highly conserved extracellular loop (EL) domains (Daugherty et al., 2007). Claudin-1 and -5, which are heterotypically compatible with claudin-3, do not bind to claudin-4. In contrast, claudin-4 chimeras containing either the first EL domain or the second EL domain of claudin-3, do bind to claudin-1, claudin-3, and claudin-5. Moreover, a single point mutation in the first extracellular loop domain of claudin-3, converting Asn44 to the corresponding amino acid in claudin-4 (Thr) produced a claudin capable of heterotypic binding to claudin-4 while still retaining the ability to bind to claudin-1 and -5. Thus, control of heterotypic claudin-claudin interactions is sensitive to small changes in the EL domains (Daugherty et al., 2007). Claudin-1, - 3, - 4, and - 7 are expressed mainly in the lateral plasmamembrane of serous glandular cells. In the ducts, claudin-1, - 4, and - 7 were detected at the basal cell layer; claudin-7 was found at the lateral cytomembrane (Stoeckelhuber et al. 2023).

Familial hypomagnesemia with hypercalciuria and nephrocalcinosis (FHHNC) is a human disorder caused by mutations in the tight junction protein claudin-16 (Hou et al., 2007). Claudin-16 plays a key role in maintaining the paracellular cation selectivity of the thick ascending limbs of the nephron. Claudin-16-deficient mice exhibit chronic renal wasting of magnesium and calcium and develop renal nephrocalcinosis. Claudin-16 apparently forms a non-selective paracellular cation channel, rather than a selective Mg2+/Ca2+channel as previously proposed (Hou et al., 2007). Claudin-16 increases transepithelial electrical resistance and transepithelial magnesium transport (Ikari et al., 2008). The activation of polyvalent extracellular cation (Ca2+)-sensing receptor (CaSR; P41180) decreased the resistance and magnesium transport, which were recovered by co-treatment with dibutyryl cAMP. Activation of CaSR may thus decrease PKA activity, resulting in a decrease in phosphorylated claudin-16, the translocation of claudin-16 to lysosomes and a consequent decrease in magnesium reabsorption (Ikari et al., 2008).

Claudins comprise the primary constituents of tight junctions and determine paracellular permeability. Ion selectivity of the paracellular conductance is a complex function of claudin subtype and cellular context (Hou et al., 2007). These 4 TMS proteins have been characterized from structural standpoints and may have arisen from an early intragenic duplication event (Hua et al., 2003). There are 27 claudin paralogues in mice and humans (Mineta et al. 2011). Permselective paracellular claudin channels are specific for certain ions and non-ionic solutes. Recent studies using claudin knockout mice revealed that the loss of claudins' specific paracellular barrier and/or channel functions affects particular biological functions and leads to pathological states (Tamura and Tsukita 2014). Palmitoylation of claudins is required for efficient tight-junction localization (Van Itallie et al. 2005). Human peritoneal tight junctions, transporters and channels are expressed differentially in health and kidney failure, and are described by Levai et al. 2023.

As reviewed by Angelow et al. (2007;2008), the structure of claudin-based paracellular pores is largely unknown, but it is probably composed of homo- and hetero-typic claudin digomers. Both the proteins involved and the cell type determine the selectivity of paracellular transport. Claudins 2, 106 and 15 act preferentially as cation pores while claudins 10a and 7 are the only claudins that have significant anion pore properties (Angelow et al., 2008). However, claudins 4 and 7 have been reported to act as cation pores in MDCK II cells but as anion pores in LLC-PK 1 cells (Hou et al., 2006). They can pass neutral as well as charged small molecules. Their pore diameters are 8-15 Å. The first extracellular loop may line the paracellular pathways and determine the charge selectivity, but the C-terminal tail, which is modified by phosphorylation and palmitoylation and interacts with cytoskeletal proteins, may also play a role.

Claudin-2 pores are narrow, fluid filled, and cation selective (Yu et al., 2009). Charge selectivity is mediated by the electrostatic interaction of partially dehydrated permeating cations with a negatively charged site within the pore that is formed by the side chain carboxyl group of aspartate-65. Thus, paracellular pores use intrapore electrostatic binding sites to achieve a high conductance with a high degree of charge selectivity. Post-translational modifications, PTMs of TJ proteins directly contributes to epithelial barrier changes in permeability to ions and macromolecules (Reiche and Huber 2020).

The control of claudin assembly into tight junctions requires a complex interplay between several classes of claudins, other transmembrane proteins and scaffold proteins (Findley and Koval, 2009). Claudins are also subject to regulation by post-translational modifications including phosphorylation and palmitoylation. Several human diseases have been linked to claudin mutations. Roles for claudins in regulating cell phenotype and growth control suggest a multifaceted role for claudins in regulation of cells beyond serving as a simple structural element of tight junctions. Claudins (Cldns) promote the formation of either barriers or ion-selective channels at the interface between two facing cells, across the paracellular space (Berselli et al. 2022). Multiple Cldn subunits form complexes that include cis- (intracellular) interactions along the membrane of a single cell and trans- (intercellular) interactions across adjacent cells. The recent implementation of computer-based techniques contributed to the elucidation of Cldn properties. Molecular dynamics simulations and docking calculations were extensively used to refine the first Cldn multimeric model postulated from the crystal structure of Cldn15, and contributed to the introduction of a novel alternative arrangement. Both these multimeric assemblies were found to account for the physiological properties of some family members. Berselli et al. 2022 illustrated the major findings on Cldn-based systems that were achieved by using state-of-the-art computational methodologies.

Epithelial transport relies on the proper function and regulation of the tight junction (TJ); otherwise, uncontrolled paracellular leakage of solutes and water would occur. They also act as a fence against mixing of membrane proteins of the apical and basolateral side. The proteins determining paracellular transport consist of four transmembrane regions, intracellular N and C terminals, one intracellular and two extracellular loops (ECLs). The ECLs interact laterally and with counterparts of the neighboring cell and thereby achieve a general sealing function. Two TJ protein families can be distinguished, claudins, comprising 27 members in mammals, and TJ-associated MARVEL proteins (TAMP), comprising occludin, tricellulin, and MarvelD3. They are linked to a multitude of TJ- associated regulatory and scaffolding proteins (Günzel and Fromm 2012). The major TJ proteins are classified according to the physiological role they play in enabling or preventing paracellular transport. Many TJ proteins have sealing functions (claudins 1, 3, 5, 11, 14, 19, and tricellulin). In contrast, a significant number of claudins form channels across TJs which feature selectivity for cations (claudins 2, 10b, and 15), anions (claudin-10a and -17), or are permeable to water (claudin-2). For several TJ proteins, their functions are unclear as their effects on epithelial barriers are inconsistent (claudins 4, 7, 8, 16, and occludin). TJs undergo physiological and pathophysiological regulation by altering protein composition or abundance. Major pathophysiological conditions which involve changes in TJ protein composition are (1) effects of pathogens binding to TJ proteins, (2) altered TJ protein composition during inflammation and infection, and (3) altered TJ protein expression in cancers (Günzel and Fromm 2012).

The electric property of claudin pertains to two important organ functions: the renal and sensorineural functions. The kidney consists of three major segments of epithelial tubules with different paracellular permeabilities: the proximal tubule (PT), the thick acending limb of Henle's loop (TALH) and the collecting duct (CD). Claudins act as ion channels allowing selective permeation of Na+ in the PT, Ca2+ and Mg2+ in the TALH and Cl- in the CD. The inner ear, on the other hand, expresses claudins as a barrier to block K+ permeation between endolymph and perilymph. The permeability properties of claudins in different organs can be attributed to claudin interactions within the cell membrane and between neighboring cells. The first extracellular loop of claudins contains determinants of paracellular ionic permeability (Hou 2013).

The thick ascending limb (TAL) of Henle's loop drives paracellular Na+, Ca2+, and Mg2+ reabsorption via the tight junction (TJ). The TJ is composed of claudins with two extracellular segments (ECS1 and -2), and one intracellular loop. Claudins interact within the same (cis) and opposing (trans) plasma membranes. Claudins Cldn10b, -16, and -19 facilitate cation reabsorption in the TAL, and their absence leads to disturbances of renal ion homeostasis. Milatz et al. 2017 showed that (i) TAL TJs show a mosaic expression pattern of either cldn10b or cldn3/cldn16/cldn19 in a complex; (ii) TJs dominated by cldn10b prefer Na+ over Mg2+, whereas TJs dominated by Cldn16 favor Mg2+ over Na+; (iii) Cldn10b does not interact with other TAL claudins, whereas Cldn3 and Cldn16 can interact with Cldn19 to form joint strands; and (iv) further claudin segments in addition to ECS2 are crucial for trans interaction. Milatz et al. 2017 suggested the existence of at least two spatially distinct types of paracellular channels in TAL: a Cldn10b-based channel for monovalent cations such as Na+ and a spatially distinct site for reabsorption of divalent cations such as Ca2+ and Mg2+

Tight junctions (TJ) play a central role in the homeostasis of epithelial and endothelial tissues, by providing a semipermeable barrier to ions and solutes, by contributing to the maintenance of cell polarity, and by functioning as signaling platforms. TJ are associated with the actomyosin and microtubule cytoskeletons, and the crosstalk with the cytoskeleton is fundamental for junction biogenesis and physiology. TJ are spatially and functionally connected to adherens junctions (AJ), which are essential for the maintenance of tissue integrity. Mechano-sensing and mechano-transduction properties of several AJ proteins have been characterized during the last decade. Citi 2019 reviews how mechanical forces act on TJ and their proteins, how TJ control the mechanical properties of cells and tissues, and what the underlying molecular mechanisms are. Interactions among the adherence junctional proteins is influenced by phosphorylation (Wang et al. 2019).

Tight junctions act as a barrier between epithelial cells to limit the transport of paracellular substances, which is a required function in various tissues to sequestrate diverse microenvironments and maintain a normal physiological state (Gao et al. 2023). Tight junctions are complexes that contain various proteins, like transmembrane proteins, scaffolding proteins, signaling proteins, etc. Defects in these tight junction-related proteins can lead to hearing loss which is also recapitulated in model organisms. The disruption of the barrier between the endolymph and perilymph caused by tight junction abnormalities affect the microenvironment of hair cells, and this may be the reason for some types of hearing loss. Besides their functions as a typical barrier and channel, tight junctions are also involved in many signaling networks to regulate gene expression, cell proliferation, and differentiation. Gao et al. 2023 summarized the structures, localization, and signaling pathways of hearing-related tight junction proteins and their potential contributions to the hearing disorder.

The paracellular transport reactions proposed to be catalyzed by claudinins are:

Ions (Lumen) Ions (Tissues).